Broadly applicable, stress-mediated bacterial death pathway regulated by the phosphotransferase system (PTS) and the cAMP-Crp cascade
A broadly applicable, stress-mediated bacterial death pathway regulated by the phosphotransferase system (PTS) and the cAMP-Crp cascade. Jie Zeng, et al. Proc Natl Acad Sci U S A. 2022 Jun 7;119(23):e2118566119. PMC9191683, F7

Proposed relationships of PTS, cAMP-Crp, respiration, ROS accumulation, and damage repair in stress-mediated bacterial death. Bactericidal treatments produce primary lesions (a) that are recognized by repair systems (b). If repair is sufficient, cells survive (c) unless overwhelmed by downstream damage. Repair increases demand for ATP and stimulates respiration (d), resulting in elevated ATP synthesis. ROS accumulate as by-products during ATP synthesis (e); ROS damage macromolecules (f), including DNA, protein, and lipids. Macromolecular damage from ROS stimulates additional ROS accumulation and damage in a self-amplifying cycle (f and g) that leads to cellular repair being overwhelmed and ultimately to cell death unless ROS-detoxifying systems are sufficient to suppress ROS accumulation (h). The demand for ATP by repair also stimulates carbohydrate metabolism via the PTS (i), which in turn stimulates adenyl cyclase (j) to synthesize cAMP (k). cAMP binds to and activates Crp (l), which up-regulates genes involved in the TCA cycle (m), thereby producing elevated levels of NADH that fuel respiration (n), subsequent ATP synthesis, and ROS production. L-shaped green shading indicates pathways from which pan-tolerance mutants may emerge.
